Candidate Homo sapiens genes, from OCR of the figure and alias matching: HSP90AA1, HSP90B1, TRAP1, HSP90AB1, HSPA8, DDR1, MME, RHBDF2, BMAL1, PSD4, PAEP, PREP, PTPN22, PRPS1, PRPS1L1, RANGAP1, GCK, MAP4K3

Caption: Functions of GUN1 in plastid biology and retrograde control of nuclear gene expression. Left panel: in the dark, by interacting with NEP, MORF2, FUG1, and PRPS1, GUN1 controls plastid gene expression (PGE). GUN1 is also involved in plastid protein import by interacting with HSC70-1 and the TIC/TOC complex. When GUN1 is not present, preproteins and, consequently, cytosolic chaperones (HSP90 and HSP70) are accumulated in the cytosol. The HSP90 is thought to be involved in the induction of the expression of the PhANGs, either by repressing negative or activating positive transcription factors. GUN1 can also bind the haem and the enzymes of the TBP, such as the D-subunit of Mg-chelatase (CHLD) and FC1, and thus may affect the flux through the TBP. Moreover, GUN1-mediated signals might influence the expression of GLK1 and GLK2, which modifies the expression of the PhANGs and the essential TBP genes. Most of the molecular functions of GUN1 were identified using the plastid translation inhibitor lincomycin (LIN) or the inhibitor of the carotenoid biosynthetic pathway, norflurazon (NF). Right panel: in the light, levels of GUN1 proteins are strongly decreased by the action of the plastid CLPC1 protease, leading to the expression induction of PhANGs.
Paper: Role of plastids and mitochondria in the early development of seedlings in dark growth conditions. Salek Ahmed Sajib, et al. Front Plant Sci. 2023;14(10):1272822. PMC10570830, F4
Pathway figure: Functions of GUN1 in plastid biology and retrograde control of nuclear gene expression
